A KEGG ortholog group

Pathways:
- Hedgehog signaling pathway (map04340)
- Thyroid hormone synthesis (map04918)
- Cholesterol metabolism (map04979)

Diseases:
- Donnai-Barrow syndrome (H00886)

Functional classification:
- KEGG Orthology (KO) > Brite Hierarchies > Protein families: genetic information processing > Membrane trafficking
- Membrane trafficking > Endocytosis > Clathrin-mediated endocytosis > Low-density lipoprotein receptor (LDLR) family proteins

Name of this ortholog: low density lipoprotein-related protein 2
KEGG ortholog K06233
Symbol: LRP2

Genes in model organisms:
- Homo sapiens (human): LRP2
- Mus musculus (house mouse): Lrp2
- Drosophila melanogaster (fruit fly): mgl
- Caenorhabditis elegans (nematode): lrp-1
- Rattus norvegicus (rat): Lrp2
- Danio rerio (zebrafish): lrp2b, lrp2a

Cross-references:
- TC: 9.B.87.1.1

References:
- Hammad SM et al. Megalin acts in concert with cubilin to mediate endocytosis of high density lipoproteins. J Biol Chem 275:12003-8 (2000) doi:10.1074/jbc.275.16.12003
